# familial gastrointestinal stromal tumour
Organism: Homo sapiens
Source: CancerGeneCensus, cancer syndrome

Members (2):
1. KIT, PDGFRA